Pathway for the de novo synthesis of (2S)-eriodictyol in S
Systems Metabolic Engineering of Saccharomyces cerevisiae for the High-Level Production of (2S)-Eriodictyol. Siqi Zhang, et al. J Fungi (Basel). 2024 Feb;10(2). PMC10890390, F1

Pathway for the de novo synthesis of (2S)-eriodictyol in S. cerevisiae. FjTAL, tyrosine ammonia lyase from Flavobacterium johnsoniae; AtPAL2, phenylalanine ammonia lyase 2 from A. thaliana; AtC4H, cinnamate-4-hydroxylase from A. thaliana; AtATR2, cytochrome P450 reductase 2 from A. thaliana; Cyb5, cytochrome b5 from S. cerevisiae; Pc4CL, 4-coumarate CoA ligase from Petroselinum crispum; PhCHS, chalcone synthase from Petunia × hybrida; MsCHI, chalcone isomerase 1 from Medicago sativa; ThF3′H, flavonoid 3′-hydroxylase from Tricyrtis hirta
